# dme-miR-4-3p

Organism: Drosophila melanogaster
Source: miRTarBase
Content: experimentally tested microRNA to target interactions; genes are those of the organism named

Repressed targets with strong evidence (10):
- bap (bagpipe): GFP reporter assay (site CCAAUCGAUGUCCCAUAGCUUUA); PMID 15723116
- E(spl)m5-HLH (Enhancer of split m5, helix-loop-helix): GFP reporter assay; Reporter assay; GFP reporter assay, Reporter assay; PMID 15833912, 16330759
- E(spl)malpha-BFM (Enhancer of split malpha, Bearded family member): GFP reporter assay; Reporter assay; GFP reporter assay, Reporter assay; PMID 15833912, 16330759
- Tom (Twin of m4): GFP reporter assay; Reporter assay; PMID 15833912, 16330759
- BobA (Brother of Bearded A): GFP reporter assay; Reporter assay; PMID 15833912, 16330759
- E(spl)mgamma-HLH (Enhancer of split mgamma, helix-loop-helix): GFP reporter assay; Reporter assay; GFP reporter assay, Reporter assay; PMID 15833912, 16330759
- l(1)MZ4 (lethal (1) MZ4): GFP reporter assay; PMID 15833912
- E(spl)mdelta-HLH (Enhancer of split mdelta, helix-loop-helix): GFP reporter assay; Reporter assay; GFP reporter assay, Reporter assay; PMID 15833912, 16330759
- E(spl)m4-BFM (Enhancer of split m4, Bearded family member): Reporter assay; PMID 16330759
- broadened (broadened): GFP reporter assay; Reporter assay; PMID 15833912, 16330759
